Pathway: L-lysine biosynthesis via DAP pathway
Organism: Rhodopseudomonas palustris (strain BisB18)

Class: Amino-acid biosynthesis

Sub-pathway: (S)-tetrahydrodipicolinate from L-aspartate
Step 4 of 4: 4-hydroxy-tetrahydrodipicolinate reductase, gene dapB (RPC_0335), UniProt Q21CH6, EC 1.17.1.8
  (S)-2,3,4,5-tetrahydrodipicolinate + NAD(+) + H2O = (2S,4S)-4-hydroxy-2,3,4,5-tetrahydrodipicolinate + NADH + H(+) [RHEA:35323]
  (S)-2,3,4,5-tetrahydrodipicolinate + NADP(+) + H2O = (2S,4S)-4-hydroxy-2,3,4,5-tetrahydrodipicolinate + NADPH + H(+) [RHEA:35331]
  Location: Cytoplasm
  Evidence for the pathway: by sequence model

Sub-pathway: LL-2,6-diaminopimelate from (S)-tetrahydrodipicolinate (succinylase route)
Step 1 of 3: 2,3,4,5-tetrahydropyridine-2,6-dicarboxylate N-succinyltransferase, gene dapD (RPC_0811), UniProt Q21B54, EC 2.3.1.117
  (S)-2,3,4,5-tetrahydrodipicolinate + succinyl-CoA + H2O = (S)-2-succinylamino-6-oxoheptanedioate + CoA [RHEA:17325]
  Location: Cytoplasm
  Evidence for the pathway: by sequence model
Step 3 of 3: Succinyl-diaminopimelate desuccinylase, gene dapE (RPC_0809), UniProt Q21B56, EC 3.5.1.18
  N-succinyl-(2S,6S)-2,6-diaminopimelate + H2O = (2S,6S)-2,6-diaminopimelate + succinate [RHEA:22608]
  Cofactors: Zn(2+), Co(2+)
  Evidence for the pathway: by sequence model

Sub-pathway: DL-2,6-diaminopimelate from LL-2,6-diaminopimelate
Step 1 of 1: Diaminopimelate epimerase, gene dapF (RPC_0215), UniProt Q21CU6, EC 5.1.1.7
  (2S,6S)-2,6-diaminopimelate = meso-2,6-diaminopimelate [RHEA:15393]
  Location: Cytoplasm
  Function: Catalyzes the stereoinversion of LL-2,6-diaminopimelate (L,L-DAP) to meso-diaminopimelate (meso-DAP), a precursor of L-lysine and an essential component of the bacterial peptidoglycan.
  Evidence for the pathway: by sequence model
